Organism: Homo sapiens

Regulation collected from pathway and interaction resources:
- AR (Androgen receptor) regulates transcription of [this gene product] [HTRIdb; PMID 20610535]

Intercellular roles and location: intracellular

Target: EIF3CL
Identifier: B5ME19
Protein name: Eukaryotic translation initiation factor 3 subunit C-like protein